Mybpc2 (MGI:MGI:1336170)
GO-CAM causal activity model. Organism: Mus musculus.

Annotated activities:
- Mybpc2 acts causally upstream of or within muscle contraction [PMID 8618961]
- Mybpc2 has structural constituent of cytoskeleton [PMID 8618961]
Other statements:
- Mybpc2 (located in cytoskeleton) [PMID 8618961]